CSGALNACT2: pathway-derived functional interactions
Reactome functional interaction network. Organism: Homo sapiens.

- CSGALNACT2 acts on [catalysis] BCAN, BGN, CSPG4, CSPG5, DCN, NCAN, VCAN.